Curated chemical-gene interactions, Comparative Toxicogenomics Database
Organism: Rattus norvegicus

Effects on cell and tissue processes:
- the compound inhibits the reaction [[Streptozocin affects fatty acid biosynthetic process] which results in increased abundance of the compound], in Intestines (PMID 31009641)
- [Streptozocin affects fatty acid biosynthetic process] which results in increased abundance of the compound, in Intestines (PMID 31009641)
- [Genistein affects fatty acid metabolic process] which results in decreased abundance of the compound, in Plasma (PMID 39954026)
- [[Polychlorinated Biphenyls results in increased abundance of [Polychlorinated Biphenyls co-treated with Chlorodiphenyl (54% Chlorine)]] which affects fatty acid metabolic process] which results in decreased abundance of the compound, in Plasma (PMID 34994547)
- [lard affects regulation of fatty acid metabolic process] which results in decreased abundance of the compound, in Mammary Glands, Animal (PMID 26115784)
- [Vitamin E affects regulation of metabolic process] which results in increased abundance of the compound, in Serum (PMID 28923436)

Compound: behenic acid (MeSH C007547)
